cag pathogenicity island protein 21
KEGG ortholog K12106
Symbol: cag21

## Pathways
  Epithelial cell signaling in Helicobacter pylori infection (map05120)

## Modules
  Helicobacter pylori pathogenicity signature, cagA pathogenicity island (M00564)

## Functional classification
  KEGG Orthology (KO) > Brite Hierarchies > Protein families: signaling and cellular processes > Secretion system
  Secretion system > Type IV secretion system > Cag pathogenicity island (PAI) protein

## Cross-references
  TC: 3.A.7.12.1

## References
  Kutter S et al. Protein subassemblies of the Helicobacter pylori Cag type IV secretion system revealed by localization and interaction studies. J Bacteriol 190:2161-71 (2008) doi:10.1128/JB.01341-07
  Fischer W et al. Systematic mutagenesis of the Helicobacter pylori cag pathogenicity island: essential genes for CagA translocation in host cells and induction of interleukin-8. Mol Microbiol 42:1337-48 (2001) doi:10.1046/j.1365-2958.2001.02714.x
